GHSR (Homo sapiens): relations recorded in Comparative Toxicogenomics Database
Pathway Commons computed the links between genes from records about chemicals. Many just mean that two genes share a chemical or a treatment in the cited papers.

GHSR is affected by CD437 [PMID 12958071]; CGP 52608 [PMID 28238834]; Ulimorelin; aflatoxin B1 [PMID 27153756]; arsenite(3-) [PMID 23974009]; azithromycin [PMID 37100089]; benzo[a]pyrene [PMID 27901495]; carmustine [PMID 15980968].
GHSR is in a complex with RORA.